Pathway: coenzyme A biosynthesis
Organism: Pseudomonas fluorescens (strain SBW25)

Class: Cofactor biosynthesis

Sub-pathway: CoA from (R)-pantothenate
Step 1 of 5: Type III pantothenate kinase, gene coaX (PFLU_5542), UniProt C3K2Z1, EC 2.7.1.33
  (R)-pantothenate + ATP = (R)-4'-phosphopantothenate + ADP + H(+) [RHEA:16373]
  Cofactors: NH4(+), K(+)
  Location: Cytoplasm
  Evidence for the pathway: by sequence model
Step 4 of 5: Phosphopantetheine adenylyltransferase, gene coaD (PFLU_5791), UniProt C3K3N4, EC 2.7.7.3
  (R)-4'-phosphopantetheine + ATP + H(+) = 3'-dephospho-CoA + diphosphate [RHEA:19801]
  Cofactors: Mg(2+)
  Location: Cytoplasm
  Function: Reversibly transfers an adenylyl group from ATP to 4'-phosphopantetheine, yielding dephospho-CoA (dPCoA) and pyrophosphate.
  Evidence for the pathway: by sequence model
